Reaction: Ethylbenzene + H2O <=> 1-Phenylethanol + 2 H+
KEGG reaction R05495

Equation:
Ethylbenzene + H2O <=> 1-Phenylethanol + 2 H+

Compounds:
  H2O (C00001, H2O)
  H+ (C00080, H)
  Ethylbenzene (C07111, C8H10)
  1-Phenylethanol (C07112, C8H10O)

Substrate-product pairs:
  Ethylbenzene / 1-Phenylethanol (RC00275)

Enzymes:
  (EC 1.17.-.-)
